Trans-4-coumarate biosynthesis: steps and enzymes across species

Class: Phenylpropanoid metabolism. Curated in 18 organisms.

Sub-pathway: trans-4-coumarate from trans-cinnamate
Step 1 of 1:
- Trans-cinnamate 4-monooxygenase (EC 1.14.14.91), 17 proteins: (E)-cinnamate + reduced [NADPH--hemoprotein reductase] + O2 = (E)-4-coumarate + oxidized [NADPH--hemoprotein reductase] + H2O + H(+)
- Trans-cinnamate 4-monooxygenase C4H1 (EC 1.14.14.91), 1 protein: (E)-cinnamate + reduced [NADPH--hemoprotein reductase] + O2 = (E)-4-coumarate + oxidized [NADPH--hemoprotein reductase] + H2O + H(+)
- Trans-cinnamate 4-monooxygenase C4H2 (EC 1.14.14.91), 1 protein: (E)-cinnamate + reduced [NADPH--hemoprotein reductase] + O2 = (E)-4-coumarate + oxidized [NADPH--hemoprotein reductase] + H2O + H(+)
